A drug

[Properties]
  Formula: C19H30F3NO3. HCl
  Exact mass: 413.1945
  Mol weight: 413.90

[Efficacy]
  Immunosuppressant, Sphingosine-1-phosphate receptor antagonist

[Pathways of the targets]
  Sphingolipid signaling pathway (hsa04071)
  Neuroactive ligand-receptor interaction (hsa04080)

The drug described above: Amiselimod hydrochloride (USAN)
KEGG drug D10904

[Classification]
  Target-based classification of drugs > G Protein-coupled receptors > Rhodopsin family > Sphingolipid > S1PR

[Comment]
  Treatment of multiple sclerosis (MS) and other inflammatory or autoimmune diseases including psoriasis (PS) and inflammatory bowel disease (IBD).
  Chemical structure group: DG02399

[Cross-references]
  CAS: 942398-84-7
  PubChem: 340650307
